llgl2 (ZFIN:ZDB-GENE-030131-9877)
Organism: Danio rerio
Type: Gene Ontology causal activity model

Annotated activities:
- llgl2 acts causally upstream of or within plasma membrane bounded cell projection assembly [genetic interaction, mutant phenotype: PMID 27249668]
- llgl2 acts causally upstream of or within negative regulation of cell population proliferation [mutant phenotype: PMID 15983403]
- llgl2 acts causally upstream of or within photoreceptor cell morphogenesis [mutant phenotype: PMID 31015218]
- llgl2 acts causally upstream of or within cytoskeleton organization [mutant phenotype: PMID 15983403]
- llgl2 acts causally upstream of or within epidermis development [mutant phenotype: PMID 15983403]
- llgl2 acts causally upstream of or within skin development [mutant phenotype: PMID 9007245]
- llgl2 acts causally upstream of or within motile cilium assembly [mutant phenotype: PMID 23482490]
- llgl2 acts causally upstream of or within Kupffer's vesicle development [genetic interaction, mutant phenotype: PMID 23482490]
- llgl2 acts causally upstream of or within posterior lateral line neuromast development [mutant phenotype: PMID 19208766]
- llgl2 acts causally upstream of or within skin epidermis development [genetic interaction: PMID 26110643]
- llgl2 acts causally upstream of or within negative regulation of epithelial to mesenchymal transition [mutant phenotype: PMID 19911055]
- llgl2 acts causally upstream of or within negative regulation of cell migration [mutant phenotype: PMID 15983403]
- llgl2 acts causally upstream of or within negative regulation of epithelial cell proliferation [mutant phenotype: PMID 19911055]
- llgl2 acts causally upstream of or within regulation of epidermis development [genetic interaction: PMID 19570844]
- llgl2 acts causally upstream of or within hemidesmosome assembly [mutant phenotype: PMID 15983403, PMID 19911055]